Fatty Acid Biosynthesis in Komagataella pastoris (part 1 of 2)
Subsystem of Torres2019 - Contextualized P. pastoris GSMM under glucose growth and various oxygenation levels (BioModels MODEL1910040001), a genome-scale metabolic model of Komagataella pastoris. It holds 147 reactions and 30 genes.

- ATP + CoA + hexacosanoate => Diphosphate + AMP + Hexacosanoyl-CoA in the cytosol. fatty-acid--CoA ligase (n-C26:0) (EC 6.2.1.3), encoded by COBRAProtein3 [PAS_chr2-1_0785] or COBRAProtein4 [PAS_chr4_0352] or COBRAProtein2 [PAS_chr1-4_0080].
- CoA + ATP + octadecanoate => Diphosphate + AMP + Stearoyl-CoA in the peroxisome. fatty-acid--CoA ligase (octadecanoate), encoded by COBRAProtein4 [PAS_chr4_0352] or COBRAProtein63 [PAS_chr2-1_0545].
- ATP + CoA + tetracosanoate => Diphosphate + AMP + Tetracosanoyl-CoA in the cytosol. fatty-acid--CoA ligase, encoded by COBRAProtein3 [PAS_chr2-1_0785] or COBRAProtein4 [PAS_chr4_0352] or COBRAProtein2 [PAS_chr1-4_0080].
- Malonyl-CoA + Tetracosanoyl-CoA => CO2 + CoA + 3-Oxohexacosyl-CoA in the cytosol. tetracosanoyl-CoA:malonyl-CoA C-acyltransferase (EC 2.3.1.199), encoded by COBRAProtein1021 [PAS_chr3_0236].
- H+ + NADPH + 3-Oxohexacosyl-CoA => NADP + (S)-3-Hydroxyhexacosyl-CoA in the cytosol. 3-hexacosanoyl-CoA reductase (EC 1.1.1.330), encoded by COBRAProtein408 [PAS_chr4_0368].
- (S)-3-Hydroxyhexacosyl-CoA => H2O + trans-hexacosa-2-enoyl-CoA in the cytosol. 3-Hydroxyhexacosanoyl-CoA dehydrogenase (EC 4.2.1.119), encoded by COBRAProtein1023 [PAS_chr3_0222].
- H+ + NADPH + trans-hexacosa-2-enoyl-CoA => NADP + Hexacosanoyl-CoA in the cytosol. (2E)-hexacosanoyl-CoA reductase (EC 1.3.1.93), encoded by COBRAProtein388 [PAS_chr4_0780].
- CoA + ATP + tetracosanoate => Diphosphate + AMP + Tetracosanoyl-CoA in the peroxisome. fatty-acid--CoA ligase (n-C24:0), peroxisomal (EC 6.2.1.3), encoded by COBRAProtein2 [PAS_chr1-4_0080].
- CoA + ATP + Decanoate => Diphosphate + AMP + Decanoyl-CoA in the peroxisome. fatty-acid--CoA ligase (decanoate), peroxisomal (EC 6.2.1.3), encoded by COBRAProtein4 [PAS_chr4_0352].
- CoA + ATP + Dodecanoate => Diphosphate + AMP + Dodecanoyl-CoA in the peroxisome. fatty-acid--CoA ligase (dodecanoate), peroxisomal (EC 6.2.1.3), encoded by COBRAProtein4 [PAS_chr4_0352].
- CoA + ATP + tetradecanoate => Diphosphate + AMP + Tetradecanoyl-CoA in the peroxisome. fatty-acid--CoA ligase (tetradecanoate), peroxisomal (EC 6.2.1.3), encoded by COBRAProtein4 [PAS_chr4_0352].
- ATP + CoA + tetradecenoate => Diphosphate + AMP + Tetradecenoyl-CoA in the cytosol. fatty-acid--CoA ligase (tetradecenoate) (EC 6.2.1.3), encoded by COBRAProtein3 [PAS_chr2-1_0785].
- CoA + ATP + Hexadecanoate => Diphosphate + AMP + Palmitoyl-CoA in the peroxisome. fatty-acid--CoA ligase (hexadecanoate), peroxisomal (EC 6.2.1.3), encoded by COBRAProtein4 [PAS_chr4_0352].
- ATP + CoA + Hexadecenoate => Diphosphate + AMP + Hexadecenoyl-CoA in the cytosol. fatty-acid--CoA ligase (hexadecenoate) (EC 6.2.1.3), encoded by COBRAProtein3 [PAS_chr2-1_0785].
- CoA + ATP + octanoate => Diphosphate + AMP + Octanoyl-CoA in the peroxisome. fatty-acid--CoA ligase (octanoate), peroxisomal (EC 6.2.1.2), encoded by COBRAProtein4 [PAS_chr4_0352].
- (3R)-3-Hydroxydecanoyl-[acyl-carrier protein] => H2O + trans-Dec-2-enoyl-[acp] in the mitochondria. 3-hydroxyacyl-[acyl-carrier-protein] dehydratase (n-C10:0) (EC 4.2.1.58), encoded by COBRAProtein328 [PAS_chr3_0631].
- NADP + Decanoyl-ACP <=> H+ + NADPH + trans-Dec-2-enoyl-[acp] in the mitochondria. enoyl-[acyl-carrier-protein] reductase (NADPH) (n-C10:0) (EC 1.3.1.9), encoded by COBRAProtein388 [PAS_chr4_0780] or COBRAProtein387 [PAS_chr4_0311].
- (R)-3-Hydroxydodecanoyl-[acp] => H2O + trans-Dodec-2-enoyl-[acp] in the mitochondria. 3-hydroxyacyl-[acyl-carrier-protein] dehydratase (n-C12:0) (EC 4.2.1.58), encoded by COBRAProtein328 [PAS_chr3_0631].
- NADP + Dodecanoyl-ACP <=> H+ + NADPH + trans-Dodec-2-enoyl-[acp] in the mitochondria. enoyl-[acyl-carrier-protein] reductase (NADPH) (n-C12:0) (EC 1.3.1.9), encoded by COBRAProtein388 [PAS_chr4_0780] or COBRAProtein387 [PAS_chr4_0311].
- (3R)-3-Hydroxytetradecanoyl-[acyl-carrier protein] => H2O + trans-Tetradec-2-enoyl-[acp] in the mitochondria. 3-hydroxyacyl-[acyl-carrier-protein] dehydratase (n-C14:0) (EC 4.2.1.58), encoded by COBRAProtein328 [PAS_chr3_0631].
- NADP + Myristoyl-ACP <=> H+ + NADPH + trans-Tetradec-2-enoyl-[acp] in the mitochondria. enoyl-[acyl-carrier-protein] reductase (NADPH) (n-C14:0) (EC 1.3.1.9), encoded by COBRAProtein388 [PAS_chr4_0780] or COBRAProtein387 [PAS_chr4_0311].
- (3R)-3-Hydroxypalmitoyl-[acyl-carrier protein] => H2O + trans-Hexadec-2-enoyl-[acp] in the mitochondria. 3-hydroxyacyl-[acyl-carrier-protein] dehydratase (n-C16:0) (EC 4.2.1.58), encoded by COBRAProtein328 [PAS_chr3_0631].
- NADP + Palmitoyl-ACP <=> H+ + NADPH + trans-Hexadec-2-enoyl-[acp] in the mitochondria. enoyl-[acyl-carrier-protein] reductase (NADPH) (n-C16:0) (EC 1.3.1.9), encoded by COBRAProtein388 [PAS_chr4_0780] or COBRAProtein387 [PAS_chr4_0311].
- (3R)-3-Hydroxybutanoyl-[acyl-carrier protein] => H2O + But-2-enoyl-[acyl-carrier protein] in the mitochondria. 3-hydroxyacyl-[acyl-carrier-protein] dehydratase (n-C4:0) (EC 4.2.1.58), encoded by COBRAProtein328 [PAS_chr3_0631].
- NADP + Butyryl-[acp] <=> H+ + NADPH + But-2-enoyl-[acyl-carrier protein] in the mitochondria. enoyl-[acyl-carrier-protein] reductase (NADPH) (n-C4:0) (EC 1.3.1.9), encoded by COBRAProtein388 [PAS_chr4_0780] or COBRAProtein387 [PAS_chr4_0311].
- (R)-3-Hydroxyhexanoyl-[acp] => H2O + trans-Hex-2-enoyl-[acp] in the mitochondria. 3-hydroxyacyl-[acyl-carrier-protein] dehydratase (n-C6:0) (EC 4.2.1.58), encoded by COBRAProtein328 [PAS_chr3_0631].
- NADP + Hexanoyl-[acp] <=> H+ + NADPH + trans-Hex-2-enoyl-[acp] in the mitochondria. enoyl-[acyl-carrier-protein] reductase (NADPH) (n-C6:0) (EC 1.3.1.9), encoded by COBRAProtein388 [PAS_chr4_0780] or COBRAProtein387 [PAS_chr4_0311].
- (3R)-3-Hydroxyoctanoyl-[acyl-carrier protein] => H2O + trans-Oct-2-enoyl-[acp] in the mitochondria. 3-hydroxyacyl-[acyl-carrier-protein] dehydratase (n-C8:0) (EC 4.2.1.58), encoded by COBRAProtein328 [PAS_chr3_0631].
- NADP + Octanoyl-ACP <=> H+ + NADPH + trans-Oct-2-enoyl-[acp] in the mitochondria. enoyl-[acyl-carrier-protein] reductase (NADPH) (n-C8:0) (EC 1.3.1.9), encoded by COBRAProtein388 [PAS_chr4_0780] or COBRAProtein387 [PAS_chr4_0311].
- NADP + (3R)-3-Hydroxydecanoyl-[acyl-carrier protein] <=> H+ + NADPH + 3-Oxodecanoyl-[acp] in the mitochondria. 3-oxoacyl-[acyl-carrier-protein] reductase (n-C10:0) (EC 1.1.1.100), encoded by COBRAProtein329 [PAS_chr2-1_0520] or COBRAProtein330 [PAS_chr2-1_0856].
- NADP + (R)-3-Hydroxydodecanoyl-[acp] <=> H+ + NADPH + 3-Oxododecanoyl-[acp] in the mitochondria. 3-oxoacyl-[acyl-carrier-protein] reductase (n-C12:0) (EC 1.1.1.100), encoded by COBRAProtein329 [PAS_chr2-1_0520] or COBRAProtein330 [PAS_chr2-1_0856].
- NADP + (3R)-3-Hydroxytetradecanoyl-[acyl-carrier protein] <=> H+ + NADPH + 3-Oxotetradecanoyl-[acp] in the mitochondria. 3-oxoacyl-[acyl-carrier-protein] reductase (n-C14:0) (EC 1.1.1.100), encoded by COBRAProtein329 [PAS_chr2-1_0520] or COBRAProtein330 [PAS_chr2-1_0856].
- NADP + (3R)-3-Hydroxypalmitoyl-[acyl-carrier protein] <=> H+ + NADPH + 3-Oxohexadecanoyl-[acp] in the mitochondria. 3-oxoacyl-[acyl-carrier-protein] reductase (n-C16:0) (EC 1.1.1.100), encoded by COBRAProtein329 [PAS_chr2-1_0520] or COBRAProtein330 [PAS_chr2-1_0856].
- NADP + (3R)-3-Hydroxybutanoyl-[acyl-carrier protein] <=> H+ + NADPH + Acetoacetyl-[acp] in the mitochondria. 3-oxoacyl-[acyl-carrier-protein] reductase (n-C4:0) (EC 1.1.1.100), encoded by COBRAProtein329 [PAS_chr2-1_0520] or COBRAProtein330 [PAS_chr2-1_0856].
- NADP + (R)-3-Hydroxyhexanoyl-[acp] <=> H+ + NADPH + 3-Oxohexanoyl-[acp] in the mitochondria. 3-oxoacyl-[acyl-carrier-protein] reductase (n-C6:0) (EC 1.1.1.100), encoded by COBRAProtein329 [PAS_chr2-1_0520] or COBRAProtein330 [PAS_chr2-1_0856].
- NADP + (3R)-3-Hydroxyoctanoyl-[acyl-carrier protein] <=> H+ + NADPH + 3-Oxooctanoyl-[acp] in the mitochondria. 3-oxoacyl-[acyl-carrier-protein] reductase (n-C8:0) (EC 1.1.1.100), encoded by COBRAProtein329 [PAS_chr2-1_0520] or COBRAProtein330 [PAS_chr2-1_0856].
- ATP + CoA + (9Z,12Z,15Z)-Octadecatrienoic acid => Diphosphate + AMP + (9Z,12Z,15Z)-Octadecatrienoyl-CoA in the cytosol. fatty-acid--CoA ligase (octadecatrienoate) (EC 6.2.1.3), encoded by COBRAProtein3 [PAS_chr2-1_0785] or COBRAProtein4 [PAS_chr4_0352] or COBRAProtein2 [PAS_chr1-4_0080].
- H+ + Oxygen + NADPH + (9Z,12Z,15Z)-Octadecatrienoyl-CoA => 2 H2O + NADP + stearidonyl-CoA in the cytosol. Octadecatrienoyl-CoA desaturase (n-C18:2CoA -> n-C18:3CoA) (EC 1.14.19.-), encoded by COBRAProtein375 [PAS_chr4_0052] or COBRAProtein376 [PAS_chr4_0743].
- 2 Acetyl-CoA => CoA + Acetoacetyl-CoA in the cytosol. acetyl-CoA C-acetyltransferase (EC 2.3.1.9), encoded by COBRAProtein115 [PAS_chr1-4_0304].
- ATP + Acetyl-CoA + Bicarbonate => H+ + Phosphate + ADP + Malonyl-CoA in the cytosol. acetyl-CoA carboxylase, reversible reaction (EC 6.4.1.2), encoded by COBRAProtein638 [PAS_chr1-4_0249].
- Malonyl-CoA + acyl carrier protein => CoA + Malonyl-[acyl-carrier protein] in the cytosol. Malonyl-CoA-ACP transacylase (EC 2.3.1.39), encoded by COBRAProtein644 [PAS_chr1-1_0008] and COBRAProtein645 [PAS_chr1-4_0295].
- Acetyl-ACP + Malonyl-[acyl-carrier protein] => CO2 + acyl carrier protein + Acetoacetyl-[acp] in the cytosol. Acetyl-[acyl-carrier-protein]:malonyl-[acyl-carrier-protein] (EC 2.3.1.41), encoded by COBRAProtein645 [PAS_chr1-4_0295] and COBRAProtein644 [PAS_chr1-1_0008].
- Acetyl-CoA + acyl carrier protein => CoA + Acetyl-ACP in the cytosol. Acetyl-CoA ACP transacylase (EC 2.3.1.38), encoded by COBRAProtein644 [PAS_chr1-1_0008] and COBRAProtein645 [PAS_chr1-4_0295].
- H2O + Dodecanoyl-ACP <=> H+ + acyl carrier protein + Dodecanoate in the cytosol. fatty-acyl-ACP hydrolase (EC 2.3.1.85), encoded by COBRAProtein644 [PAS_chr1-1_0008] and COBRAProtein645 [PAS_chr1-4_0295].
- H2O + Myristoyl-ACP <=> H+ + acyl carrier protein + tetradecanoate in the cytosol. fatty-acyl-ACP hydrolase (EC 3.1.2.14), encoded by COBRAProtein644 [PAS_chr1-1_0008] and COBRAProtein645 [PAS_chr1-4_0295].
- H2O + Palmitoyl-ACP <=> H+ + Hexadecanoate + acyl carrier protein in the cytosol. fatty-acyl-ACP hydrolase (EC 2.3.1.85), encoded by COBRAProtein644 [PAS_chr1-1_0008] and COBRAProtein645 [PAS_chr1-4_0295].
- H2O + Octadecanoyl-ACP <=> H+ + octadecanoate + acyl carrier protein in the cytosol. fatty-acyl-ACP hydrolase (EC 3.1.2.14), encoded by COBRAProtein644 [PAS_chr1-1_0008] and COBRAProtein645 [PAS_chr1-4_0295].
- ATP + CoA + octadecanoate => Diphosphate + AMP + Stearoyl-CoA in the cytosol. fatty-acid--CoA ligase (octadecanoate) (EC 6.2.1.3), encoded by COBRAProtein3 [PAS_chr2-1_0785] or COBRAProtein4 [PAS_chr4_0352] or COBRAProtein2 [PAS_chr1-4_0080].
- H+ + Oxygen + NADPH + Stearoyl-CoA => 2 H2O + NADP + Octadecenoyl-CoA in the cytosol. stearoyl-CoA desaturase (n-C18:0CoA -> n-C18:1CoA) (EC 1.14.19.1), encoded by COBRAProtein64 [PAS_chr2-1_0072].
- H2O + Stearoyl-CoA => H+ + CoA + octadecanoate in the cytosol. fatty-acid-CoA thioesterase (octadecanoate) (EC 3.1.2.20), encoded by COBRAProtein1 [PAS_chr2-2_0107].
- 2 H+ + Oxygen + 2 Ferrocytochrome b5 + Stearoyl-CoA => 2 H2O + 2 Ferricytochrome b5 + Octadecenoyl-CoA in the cytosol. steroyl-CoA,hydrogen-donor:oxygen oxidoreductase (EC 1.14.19.1), encoded by COBRAProtein515 [PAS_chr4_0259] or COBRAProtein64 [PAS_chr2-1_0072].
- Malonyl-CoA + Stearoyl-CoA => CO2 + CoA + 3-oxoicosanoyl-CoA in the cytosol. Stearoyl-CoA:malonyl-CoA C-acyltransferase (EC 2.3.1.199), encoded by COBRAProtein635 [PAS_chr3_0602].
- H+ + NADPH + 3-oxoicosanoyl-CoA => NADP + 3-Hydroxyeicosanoyl-CoA in the cytosol. 3-Eicosanoyl-CoA reductase (EC 1.1.1.330), encoded by COBRAProtein408 [PAS_chr4_0368].
- 3-Hydroxyeicosanoyl-CoA => H2O + trans-Eicosa-2-enoyl-CoA in the cytosol. 3-Hydroxyeicosanoyl-CoA dehydrogenase (EC 4.2.1.119), encoded by COBRAProtein1023 [PAS_chr3_0222].
- H+ + NADPH + trans-Eicosa-2-enoyl-CoA => NADP + Eicosanoyl-CoA in the cytosol. (2E)-Eicosanoyl-CoA reductase (EC 1.3.1.93), encoded by COBRAProtein388 [PAS_chr4_0780].
- Malonyl-CoA + Eicosanoyl-CoA => CO2 + CoA + 3-oxodocosanoyl-CoA in the cytosol. Eicosanoyl-CoA:malonyl-CoA C-acyltransferase (EC 2.3.1.199), encoded by COBRAProtein635 [PAS_chr3_0602] or COBRAProtein1021 [PAS_chr3_0236] or COBRAProtein1022 [PAS_chr3_1250].
- H+ + NADPH + 3-oxodocosanoyl-CoA => NADP + 3-Hydroxydocosanoyl-CoA in the cytosol. 3-Docosanoyl-CoA reductase (EC 1.1.1.330), encoded by COBRAProtein408 [PAS_chr4_0368].
- 3-Hydroxydocosanoyl-CoA => H2O + trans-Docosa-2-enoyl-CoA in the cytosol. 3-Hydroxydocosanoyl-CoA dehydrogenase (EC 4.2.1.119), encoded by COBRAProtein1023 [PAS_chr3_0222].
- H+ + NADPH + trans-Docosa-2-enoyl-CoA => NADP + Docosanoyl-CoA in the cytosol. (2E)-Docosanoyl-CoA reductase (EC 1.3.1.93), encoded by COBRAProtein388 [PAS_chr4_0780].
- Malonyl-CoA + Docosanoyl-CoA => CO2 + CoA + 3-oxotetracosanoyl-CoA in the cytosol. Docosanoyl-CoA:malonyl-CoA C-acyltransferase (EC 2.3.1.199), encoded by COBRAProtein635 [PAS_chr3_0602] or COBRAProtein1021 [PAS_chr3_0236] or COBRAProtein1022 [PAS_chr3_1250].
- H+ + NADPH + 3-oxotetracosanoyl-CoA => NADP + 3-Hydroxytetracosanoyl-CoA in the cytosol. 3-tetracosanoyl-CoA reductase (EC 1.1.1.330), encoded by COBRAProtein408 [PAS_chr4_0368].
- 3-Hydroxytetracosanoyl-CoA => H2O + trans-Tetracosa-2-enoyl-CoA in the cytosol. 3-Hydroxytetracosanoyl-CoA dehydrogenase (EC 4.2.1.119), encoded by COBRAProtein1023 [PAS_chr3_0222].
- H+ + NADPH + trans-Tetracosa-2-enoyl-CoA => NADP + Tetracosanoyl-CoA in the cytosol. (2E)-tetracosanoyl-CoA reductase (EC 1.3.1.93), encoded by COBRAProtein388 [PAS_chr4_0780].
- ATP + CoA + Hexadecanoate => Diphosphate + AMP + Palmitoyl-CoA in the cytosol. fatty-acid--CoA ligase (hexadecanoate) (EC 6.2.1.3), encoded by COBRAProtein3 [PAS_chr2-1_0785] or COBRAProtein4 [PAS_chr4_0352] or COBRAProtein2 [PAS_chr1-4_0080].
- H+ + Oxygen + NADPH + Palmitoyl-CoA => 2 H2O + NADP + Hexadecenoyl-CoA in the cytosol. Palmitoyl-CoA desaturase (n-C16:0CoA -> n-C16:1CoA) (EC 1.14.19.1), encoded by COBRAProtein64 [PAS_chr2-1_0072].
- H2O + Palmitoyl-CoA => H+ + CoA + Hexadecanoate in the cytosol. fatty-acid-CoA thioesterase (hexadecanoate) (EC 3.1.2.2), encoded by COBRAProtein1 [PAS_chr2-2_0107].
- Malonyl-CoA + Palmitoyl-CoA => CO2 + CoA + 3-Oxooctadecanoyl-CoA in the cytosol. palmitoyl-CoA:malonyl-CoA C-acyltransferase (EC 2.3.1.199), encoded by COBRAProtein635 [PAS_chr3_0602].
- H+ + NADPH + 3-Oxooctadecanoyl-CoA => NADP + 3-Hydroxyoctadecanoyl-CoA in the cytosol. 3-octadecanoyl-CoA reductase (EC 1.1.1.330), encoded by COBRAProtein408 [PAS_chr4_0368].
- 3-Hydroxyoctadecanoyl-CoA => H2O + trans-Octadec-2-enoyl-CoA in the cytosol. 3-Hydroxyoctadecanoyl-CoA dehydrogenase (EC 4.2.1.119), encoded by COBRAProtein1023 [PAS_chr3_0222].
- H+ + NADPH + trans-Octadec-2-enoyl-CoA => NADP + Stearoyl-CoA in the cytosol. (2E)-octadecanoyl-CoA reductase (EC 1.3.1.93), encoded by COBRAProtein388 [PAS_chr4_0780].
- ATP + CoA + tetradecanoate => Diphosphate + AMP + Tetradecanoyl-CoA in the cytosol. fatty-acid--CoA ligase (tetradecanoate) (EC 6.2.1.3), encoded by COBRAProtein3 [PAS_chr2-1_0785].
- H2O + Tetradecanoyl-CoA => H+ + CoA + tetradecanoate in the cytosol. fatty-acid-CoA thioesterase (tetradecanoate) (EC 3.1.2.20), encoded by COBRAProtein1 [PAS_chr2-2_0107].
- H+ + Oxygen + NADPH + Tetradecanoyl-CoA => 2 H2O + NADP + Tetradecenoyl-CoA in the cytosol. Myristicoyl-CoA desaturase (n-C14:0CoA -> n-C14:1CoA) (EC 1.3.1.38), no gene assigned.
- Malonyl-CoA + Tetradecanoyl-CoA => CO2 + CoA + 3-Oxohexadecanoyl-CoA in the cytosol. tetradecanoyl-CoA:malonyl-CoA C-acyltransferase (EC 2.3.1.199), encoded by COBRAProtein635 [PAS_chr3_0602].
- H+ + NADPH + 3-Oxohexadecanoyl-CoA => NADP + (S)-3-Hydroxyhexadecanoyl-CoA in the cytosol. 3-hexadecanoyl-CoA reductase (EC 1.1.1.330), encoded by COBRAProtein408 [PAS_chr4_0368].
- (S)-3-Hydroxyhexadecanoyl-CoA => H2O + trans-Hexadec-2-enoyl-CoA in the cytosol. 3-Hydroxyhexadecanoyl-CoA dehydrogenase (EC 4.2.1.119), encoded by COBRAProtein1023 [PAS_chr3_0222].
- H+ + NADPH + trans-Hexadec-2-enoyl-CoA => NADP + Palmitoyl-CoA in the cytosol. (2E)-hexadecanoyl-CoA reductase (EC 1.3.1.93), encoded by COBRAProtein388 [PAS_chr4_0780].
- H+ + NADPH + Acetoacetyl-[acp] => NADP + (3R)-3-Hydroxybutanoyl-[acyl-carrier protein] in the cytosol. (3R)-3-Hydroxybutanoyl-[acyl-carrier protein]:NADP+ oxidoreductase (EC 1.1.1.100), encoded by COBRAProtein645 [PAS_chr1-4_0295] and COBRAProtein644 [PAS_chr1-1_0008].